Reaction catalysed:
- N-isopropylammelide + H2O + H(+) = isopropylamine + cyanurate
Rhea reactions: N-isopropylammelide + H2O + H(+) = isopropylamine + cyanurate (RHEA:23608)
Cofactors recorded on its proteins: Zn(2+) (1)
Pathways recorded on its proteins:
- Xenobiotic degradation; atrazine degradation; cyanurate from atrazine (1)

Swiss-Prot proteins (1 in 1 organisms):
- Pseudomonas sp. (strain ADP): atzC (O52063)

This is EC 3.5.4.42, N-isopropylammelide isopropylaminohydrolase.
Class: Hydrolases (EC 3.-.-.-) > Acting on carbon-nitrogen bonds, other than peptide bonds (EC 3.5.-.-) > In cyclic amidines (EC 3.5.4.-)
Comments:
- This bacterial enzyme is involved in degradation of the herbicide atrazine.
- It can hydrolyze other N-substituted amino dihydroxy-s-triazine molecules, and prefers substrates with linear N-alkyl groups to those with branched alkyl groups.
- Formerly EC 3.5.99.4.
